Pathway figure: Schematic represents the PRLR signaling pathways, including both long and short isoforms
Paper: Sex hormones and allergies: exploring the gender differences in immune responses. Jesús Alberto Gutiérrez-Brito, et al. Front Allergy. 2024;5(NA). PMC11747284, F4
Candidate Homo sapiens genes, from OCR of the figure and alias matching: PRLR, JAK2, IRS1, FYN, GRB2

Caption: The schematic represents the PRLR signaling pathways, including both long and short isoforms. Homodimer of the hPRLR long form (LF) mediates PRL-stimulated JAK2/Stat5 signaling required for transcription/expression of PRL/PRLR target genes, which are essential for the various biological effects of the hormone. The activation of the MAP kinase pathway involves both PRLR isoforms. The connections between the JAK-Stat and MAPK pathways are also suggested, but the interactions between receptors and various transducing molecules remain unclear. (Created with BioRender)
